PHF19: innate immunity interactions
Curated in InnateDB. Organism: Homo sapiens.

EZH2 interacts with PHF19 (physical association). affinity chromatography technology, PMID 21143197; anti bait coimmunoprecipitation, epithelial cell, prostate gland, PMID 24457600; affinity chromatography technology, PMID 24457600
PHF19 interacts with POLR2F (transcriptional regulation; PHF19 dna). chromatin immunoprecipitation assay, lymphocyte, Burkitt lymphoma cell line, PMID 23994473
SUZ12 interacts with PHF19 (physical association). anti bait coimmunoprecipitation, epithelial cell, prostate gland, PMID 24457600; affinity chromatography technology, PMID 24457600